Organism: Brucella abortus (strain 2308)

Sub-pathway: protoheme from protoporphyrin-IX
Step 1 of 1: Ferrochelatase, gene hemH (BAB2_0075), UniProt Q2YIS9, EC 4.98.1.1
  heme b + 2 H(+) = protoporphyrin IX + Fe(2+) [RHEA:22584]
  Location: Cytoplasm
  Function: Catalyzes the ferrous insertion into protoporphyrin IX.
  Evidence for the pathway: by sequence model

Pathway: protoheme biosynthesis (porphyrin-containing compound metabolism) in Brucella abortus (strain 2308).
